Organism: Homo sapiens

Regulation collected from pathway and interaction resources:
1. ATR (Serine/threonine-protein kinase ATR) activates [this gene product] [PhosphoSite, SIGNOR; PMID 28869973]
2. Phosphorylation at Ser8 by ATR [PhosphoSite, SIGNOR; PMID 28869973]

Intercellular roles and location: intracellular, transmembrane

Target: ZDHHC13
Identifier: Q8IUH4
Protein name: Palmitoyltransferase ZDHHC13